STING agonist diABZI induces PANoptosis and DNA mediated acute respiratory distress syndrome (ARDS)
STING agonist diABZI induces PANoptosis and DNA mediated acute respiratory distress syndrome (ARDS). Yasmine Messaoud-Nacer, et al. Cell Death Dis. 2022 Mar;13(3):269. PMC8953969, GA

STING agonist diABZI induces neutrophilic lung inflammation and PANoptosis A, Airway STING priming induce a neutrophilic lung inflammation with epithelial barrier damage, double-stranded DNA release in the bronchoalvelolar space, cell death, NETosis and type I interferon release. B, 1. The diamidobenzimidazole (diABZI), a STING agonist is internalized into the cytoplasm through unknown receptor and induce the activation and dimerization of STING followed by TBK1/IRF3 phosporylation leading to type I IFN response. STING activation also leads to NF-kB activation and the production of pro-inflammatory cytokines TNFα and IL-6. 2. The activation of TNFR1 and IFNAR1 signaling pathway results in ZBP1 and RIPK3/ASC/CASP8 activation leading to MLKL phosphorylation and necroptosis induction. 3. This can also leads to Caspase-3 cleavage and apoptosis induction. 4. Self-dsDNA or mtDNA sensing by NLRP3 or AIM2 induces inflammsome formation leading to Gasdermin D cleavage enabling Gasdermin D pore formation and the release mature IL-1β and pyroptosis. NLRP3 inflammasome formation can be enhanced by the ZBP1/RIPK3/CASP8 complex. 5. A second signal of STING activation with diABZI induces cell death and the release of self-DNA which is sensed by cGAS and form 2′3′-cGAMP leading to STING hyper activation, the amplification of TBK1/IRF3 and NF-kB pathway and the subsequent production of IFN-I and inflammatory TNFα and IL-6. This also leads to IFI204 and DDX41 upregulation thus, amplifying the inflammatory loop. The upregulation of apoptosis, pyroptosis and necroptosis is indicative of STING-dependent PANoptosis.

Candidate Homo sapiens genes, from OCR of the figure and alias matching: CGAS, NLRP3, AIM2, TBK1, DDX41, ZBP1, RIPK1, RIPK3, CASP3, GSDMD, MLKL, IFNAR1
